Transcriptomic and metabolomic characterization of post-hatch metabolic reprogramming during hepatic development in the chicken
Transcriptomic and metabolomic characterization of post-hatch metabolic reprogramming during hepatic development in the chicken. Heidi A. Van Every, et al. BMC Genomics. 2021;22:380. PMC8147372, F6

Core carbohydrate metabolism including glycolysis & gluconeogenesis, the TCA cycle, and the pentose phosphate pathway. Genes and metabolites that differed in abundance between days are highlighted, with abbreviations as follows: 1,3-BPG – 1,3-bisphosphoglycerate; 2-PG – 2-phosphoglycerate; 3-PG – 3-phosphoglycerate; 6-PhGluLac – 6-phosphogluconolactone; 6-PhGlu – 6-phosphogluconate; α-KG – α-ketoglutarate; BPGM – bisphosphoglycerate mutase; Cit – citrate; CS – citrate synthase; DHAP –dihydroxyacetone phosphate; DLD - dihydrolipoamide dehydrogenase; Eryth-4P – erythrose-4-phosphate; F-6P – fructose-6-phosphate; F 1,6-BP – fructose-1,6-bisphosphate; Fum – fumarate; G-1P – glucose-1-phosphate; GA3P – glyceraldehyde-3-phosphate; GCK – glucokinase; G6PC – glucose-6-phosphatase catalytic; G6PC3 – glucose-6-phosphatase catalytic subunit 3; G-6P – glucose-6-phosphate; HK3 – hexokinase 3; IDH3A – isocitrate dehydrogenase 3 alpha; Isocit – isocitrate; LDHA – lactate dehydrogenase A; Mal – malate; OAA – oxaloacetate; PDHA1 – pyruvate dehydrogenase E1 subunit alpha 1; PEP – phosphoenolpyruvate; PFKM – phosphofructokinase, muscle; PFKL – phosphofructokinase, liver; PFKP – phosphofructokinase, platelet; PGLS – 6-phosphogluconolactonase; PRPP – phosphoribosyl pyrophosphate; PRPS2 – phosphoribosyl pyrophosphate synthetase 2; Pyr – pyruvate; Ribl-5P – ribulose-5-phosphate; RPEL1 – ribulose-5-phosphate-3-epimerase like 1; Sedohep-7P – sedoheptulose-7-phosphate; SDHC – succinate dehydrogenase complex subunit C; Succ – succinate; Succ-CoA – succinyl-coA; TKTL1 - transketolase like 1; Xyl-5P – xylulose-5-phosphate

Text mining of the figure suggests these Homo sapiens genes: PFKP, HK3, GCK, PFKM, PFKL, GPI, GAPDH, LDHB, LDHA, PGK1, BPGM, PGAM1, G6PC3, G6PD, G6PC2, PC, PDC, TKTL1, TALDO1, FH, SDHB, SDHA, SDHC, SDHD, MAL, PGLS, DLAT, PDHA1, PDHB, DLD, CS, CIT, RPEL1, RPIA, PRPS1, PRPS2, IDH3A, OGDH
